protein FRA10AC1
KEGG ortholog K13121
Symbol: FRA10AC1

[Diseases]
  Neurodevelopmental disorder with dysmorphic facies (H02535)

[Functional classification]
  KEGG Orthology (KO) > Brite Hierarchies > Protein families: genetic information processing > Spliceosome
  Spliceosome > Complex C > Other components > Complex C specific factors

[Genes in model organisms]
  Homo sapiens (human): FRA10AC1
  Mus musculus (house mouse): Fra10ac1
  Drosophila melanogaster (fruit fly): CG16890
  Caenorhabditis elegans (nematode): C08H9.16
  Arabidopsis thaliana (thale cress): AT4G15030
  Rattus norvegicus (rat): Fra10ac1
  Danio rerio (zebrafish): fra10ac1
  Oryza sativa japonica (Japanese rice): 4350992

[References]
  Sarafidou T et al. Folate-sensitive fragile site FRA10A is due to an expansion of a CGG repeat in a novel gene, FRA10AC1, encoding a nuclear protein. Genomics 84:69-81 (2004) doi:10.1016/j.ygeno.2003.12.017
